Enolase (eno, b2779, UniProt P0A6P9); also called 2-phospho-D-glycerate hydro-lyase, 2-phosphoglycerate dehydratase

Organism: Escherichia coli K-12 MG1655
EC: 4.2.1.11
Location: Cytoplasm, cytoskeleton. Secreted. Cell surface.
General function: Involved in magnesium ion binding
Specific function: Catalyzes the reversible conversion of 2- phosphoglycerate into phosphoenolpyruvate. It is essential for the degradation of carbohydrates via glycolysis. It is also a component of the RNA degradosome, a multi-enzyme complex involved in RNA processing and messenger RNA degradation. Its interaction with RNase E is important for the turnover of mRNA, in particular on transcripts encoding enzymes of energy-generating metabolic routes. Its presence in the degradosome is required for the response to excess phosphosugar. May play a regulatory role in the degradation of specific RNAs, such as ptsG mRNA, therefore linking cellular metabolic status with post-translational gene regulation

Reactions
Phosphoenolpyruvic acid => Water + 2-Phosphoglyceric acid
2-Phosphoglyceric acid <=> Water + Phosphoenolpyruvic acid

Pathways
Gluconeogenesis from L-malic acid (PW000819); fructose metabolism (PW000913); glycerol metabolism (PW000914); glycerol metabolism II (PW000915); glycerol metabolism III (sn-glycero-3-phosphoethanolamine) (PW000916); glycerol metabolism IV (glycerophosphoglycerol) (PW000917); glycerol metabolism V (glycerophosphoserine) (PW000918); glycolysis and pyruvate dehydrogenase (PW000785); superpathway of D-glucarate and D-galactarate degradation (PW000795)

Metabolites
2-Phospho-D-glyceric acid; 2-Phosphoglyceric acid; Phosphoenolpyruvic acid; Water

Gene Ontology
Component: macromolecular complex; phosphopyruvate hydratase complex; protein complex
Function: binding; carbon-oxygen lyase activity; catalytic activity; cation binding; hydro-lyase activity; ion binding; lyase activity; magnesium ion binding; metal ion binding; phosphopyruvate hydratase activity
Process: alcohol metabolic process; glucose catabolic process; glucose metabolic process; glycolysis; hexose metabolic process; metabolic process; monosaccharide metabolic process; small molecule metabolic process

References
PMID 14981237, PMID 9278503, PMID 15003462, PMID 16516921, PMID 2513001, PMID 16738553, PMID 11676541, PMID 9298646, PMID 15522087, PMID 8610017, PMID 17242352, PMID 3514618, PMID 9600841, PMID 18723842